# Thiamine ABC transporter complex
Organism: Escherichia coli K-12
Complex Portal accession: CPX-4387
Also called: ThiBPQ complex; sfuABC complex
Assembly: Heteropentamer

High affinity thiamine transporter. Member of the ATP-binding cassette (ABC) superfamily of transporters, prokaryote-type (PK-type) subfamily. Thiamine is required for the synthesis of thiamine pyrophosphate (TPP), a required cofactor in central metabolism as an electron carrier and nucleophile for such enzymes as pyruvate dehydrogenase (CPX-3943) and acetolactate synthase (CPX-3575). The operon is transcriptionally repressed in the presence of excess thiamine.

Properties: ATP-binding cassette (ABC) transporters are integral membrane proteins that actively transport molecules across the lipid membrane against a concentration gradient, using the energy derived from the hydrolysis of ATP. ABC transporters are composed of two transmembrane domains (TMDs) which are the integral membrane proteins and two nucleotide binding domain (NBDs) proteins associated with the TMDs on one side of the membrane. The TMDs form the transport channel and consist of several membrane-spanning alpha-helices. The NBDs bind and hydrolyse ATP. ATP binding induces conformational changes in the NBDs, forcing them into closer contact and forming the characteristic nucleotide sandwich dimer. This then causes a conformational change in the TMDs which results in the opening of the transport channel. The PK-type ABC transporters are importers that require additional periplasmic binding proteins to recruit substrates from the extracellular space and deliver them to the core transporter. Typically each component in PK-type ABC transporters is a separate protein, arising from an individual gene in an operon coding for the complete transporter.

Gene Ontology: ATPase-coupled thiamine transmembrane transporter activity (GO:0048502); thiamine transmembrane transport (GO:0071934); ATP binding (GO:0005524); ATPase activity (GO:0016887); thiamine binding (GO:0030975); ATP-binding cassette (ABC) transporter complex, substrate-binding subunit-containing (GO:0055052); membrane (GO:0016020)

Components:
- thiQ (Thiamine import ATP-binding protein ThiQ, UniProt P31548), 2 copies
- thiP (Thiamine transport system permease protein ThiP, UniProt P31549), 2 copies
- thiB (Thiamine-binding periplasmic protein, UniProt P31550), 1 copy

Ligands: Thiamine (CHEBI:26948)
EC: 7.6.2.15
Rhea reactions: RHEA:29811
Evidence: biological system reconstruction evidence based on inference from background scientific knowledge used in manual assertion (ECO:0005547)
References: PMID 9535878, PMID 18634750